DolJ, Non-Heme Diiron Monooxygenase (MITE MITE0000424; uniprot UPI003369BCD6, genpept WZC35280.1)

Organism: Caldora  penicillata  FK14-30
Cluster: Dolastatin 10 (MIBiG BGC0002886)
Cofactors: Ascorbic acid, Fe
DolJ performs the terminal oxidative decarboxylation in the Dolastatin 10 biosynthesis

Reaction 1: decarboxylation. DolJ catalyzes oxidative decarboxylation to form the terminal thiazole moiety of Dolastatin 10
  CC[C@H](C)[C@@H]([C@@H](CC(=O)N1CCC[C@H]1[C@H](OC)[C@@H](C)C(=O)N[C@@H](Cc1ccccc1)c1nc(C(=O)O)cs1)OC)N(C)C(=O)[C@@H](NC(=O)[C@H](C(C)C)N(C)C)C(C)C => CC[C@H](C)[C@@H]([C@@H](CC(=O)N1CCC[C@H]1[C@H](OC)[C@@H](C)C(=O)N[C@@H](Cc1ccccc1)c1nccs1)OC)N(C)C(=O)[C@@H](NC(=O)[C@H](C(C)C)N(C)C)C(C)C
  reaction SMARTS: [#6:1]-[#6:2]-[#6@@:3](-[#6@:5](/[#7:38](-[#6:40](\[#6@:42](-[#6:53](-[#6:55])-[#6:54])-[#7:43]-[#6:44](/[#6@@:46](-[#7:50](-[#6:52])-[#6:51])-[#6:47](-[#6:49])-[#6:48])=[#8:45])=[#8:41])-[#6:39])-[#6@:6](-[#8:36]-[#6:37])/[#6:7]-[#6:8](-[#7:10]1-[#6@:14](-[#6@@:15](-[#6@:18](-[#6:20](-[#7:22]/[#6@:23](-[#6:31]2:[#16:35]:[#6:34]:[#6@@:33](\[#6](=[#8])-[#8]):[#7:32]:2)-[#6:24]-[#6:25]2:[#6:30]:[#6:29]:[#6:28]:[#6:27]:[#6:26]:2)=[#8:21])/[#6:19])/[#8:16]-[#6:17])/[#6:13]-[#6:12]-[#6:11]-1)=[#8:9])\[#6:4]>>[#6:1]-[#6:2]-[#6@@:3](-[#6@:5](/[#7:38](-[#6:40](\[#6@:42](-[#6:53](-[#6:54])-[#6:55])-[#7:43]-[#6:44](/[#6@@:46](-[#7:50](-[#6:52])-[#6:51])-[#6:47](-[#6:48])-[#6:49])=[#8:45])=[#8:41])-[#6:39])-[#6@:6](-[#8:36]-[#6:37])/[#6:7]-[#6:8](-[#7:10]1-[#6@:14](-[#6@@:15](-[#6@:18](-[#6:20](-[#7:22]/[#6@:23](-[#6:31]2:[#16:35]:[#6:34]:[#6:33]:[#7:32]:2)-[#6:24]-[#6:25]2:[#6:26]:[#6:27]:[#6:28]:[#6:29]:[#6:30]:2)=[#8:21])/[#6:19])/[#8:16]-[#6:17])/[#6:13]-[#6:12]-[#6:11]-1)=[#8:9])\[#6:4]
  evidence: In vitro assay; doi:10.1021/acs.orglett.3c04083

References: doi:10.1021/acs.orglett.3c04083